Pathway: thiamine diphosphate biosynthesis
Organism: Ralstonia nicotianae (strain ATCC BAA-1114 / GMI1000) (Ralstonia solanacearum)

Class: Cofactor biosynthesis

Member: Phosphomethylpyrimidine synthase, gene thiC (RSc0113), UniProt Q8Y368, EC 4.1.99.17
  5-amino-1-(5-phospho-beta-D-ribosyl)imidazole + S-adenosyl-L-methionine = 4-amino-2-methyl-5-(phosphooxymethyl)pyrimidine + CO + 5'-deoxyadenosine + formate + L-methionine + 3 H(+) [RHEA:24840]
  Cofactors: [4Fe-4S] cluster
  Evidence for the pathway: by sequence model
Member: Thiazole synthase, gene thiG (RSc0109), UniProt Q8Y372, EC 2.8.1.10
  [ThiS sulfur-carrier protein]-C-terminal-Gly-aminoethanethioate + 2-iminoacetate + 1-deoxy-D-xylulose 5-phosphate = [ThiS sulfur-carrier protein]-C-terminal Gly-Gly + 2-[(2R,5Z)-2-carboxy-4-methylthiazol-5(2H)-ylidene]ethyl phosphate + 2 H2O + H(+) [RHEA:26297]
  Location: Cytoplasm
  Evidence for the pathway: by sequence model
